RHEA:12717: inositol-tetrakisphosphate 5-kinase

Enzyme classification: EC 2.7.1.140, inositol-tetrakisphosphate 5-kinase
Equation: 1D-myo-inositol 1,3,4,6-tetrakisphosphate + ATP = 1D-myo-inositol 1,3,4,5,6-pentakisphosphate + ADP + H(+)
Left side:
- 1D-myo-inositol 1,3,4,6-tetrakisphosphate [myo-inositol 1,3,4,6-tetrakisphosphate(8−)]: CHEBI:57660; formula C6H8O18P4, charge -8; SMILES O=P([O-])([O-])O[C@@H]1[C@@H](O)[C@H](OP(=O)([O-])[O-])[C@@H](OP(=O)([O-])[O-])[C@@H](O)[C@H]1OP(=O)([O-])[O-]
- ATP [ATP(4−)]: CHEBI:30616; formula C10H12N5O13P3, charge -4; SMILES Nc1ncnc2c1ncn2[C@@H]1O[C@H](COP(=O)([O-])OP(=O)([O-])OP(=O)([O-])[O-])[C@@H](O)[C@H]1O
Right side:
- 1D-myo-inositol 1,3,4,5,6-pentakisphosphate [myo-inositol 1,3,4,5,6-pentakisphosphate(10−)]: CHEBI:57733; formula C6H7O21P5, charge -10; SMILES O=P([O-])([O-])O[C@@H]1[C@@H](OP(=O)([O-])[O-])[C@H](OP(=O)([O-])[O-])[C@H](O)[C@H](OP(=O)([O-])[O-])[C@H]1OP(=O)([O-])[O-]
- ADP [ADP(3−)]: CHEBI:456216; formula C10H12N5O10P2, charge -3; SMILES Nc1ncnc2c1ncn2[C@@H]1O[C@H](COP(=O)([O-])OP(=O)([O-])[O-])[C@@H](O)[C@H]1O
- H(+) [hydron]: CHEBI:15378; formula H, charge 1; SMILES [H+]
Reaction SMILES (left to right): O=P([O-])([O-])O[C@@H]1[C@@H](O)[C@H](OP(=O)([O-])[O-])[C@@H](OP(=O)([O-])[O-])[C@@H](O)[C@H]1OP(=O)([O-])[O-].NC1=NC=NC2=C1N=CN2[C@@H]1O[C@H](COP(=O)([O-])OP(=O)([O-])OP(=O)([O-])[O-])[C@@H](O)[C@H]1O>>O=P([O-])([O-])O[C@@H]1[C@@H](OP(=O)([O-])[O-])[C@H](OP(=O)([O-])[O-])[C@H](O)[C@H](OP(=O)([O-])[O-])[C@H]1OP(=O)([O-])[O-].NC1=NC=NC2=C1N=CN2[C@@H]1O[C@H](COP(=O)([O-])OP(=O)([O-])[O-])[C@@H](O)[C@H]1O.[H+]
Status: approved, chemically balanced.
Gene Ontology function: GO:0047326 inositol-1,3,4,6-tetrakisphosphate 5-kinase activity
Cross-references: MetaCyc 2.7.1.140-RXN; Reactome R-HSA-1855228.4; KEGG R03478

Enzymes curated in Swiss-Prot (7 proteins, 6 organisms):
- Homo sapiens (Human): IPMK, Inositol polyphosphate multikinase (Q8NFU5; experimental; PMID:12223481)
- Rattus norvegicus (Rat): Ipmk, Inositol polyphosphate multikinase (Q99NI4; experimental; PMID:15528195)
- Arabidopsis thaliana (Mouse-ear cress): IPK2b, Inositol polyphosphate multikinase beta (Q9FLT2); IPK2a, Inositol polyphosphate multikinase alpha (Q9LY23)
- Mus musculus (Mouse): Ipmk, Inositol polyphosphate multikinase (Q7TT16; by similarity)
- Oryza sativa subsp. indica (Rice): IPK2, Inositol polyphosphate multikinase IPK2 (A2X5H5; by similarity)
- Oryza sativa subsp. japonica (Rice): IPK2, Inositol polyphosphate multikinase IPK2 (Q6H545; by similarity)

Literature: PMID:2584198, PMID:12226109
